Pathway figure: Schematic illustrating the pro-nociceptive mechanism of CatS/FKN signaling in the spinal dorsal horn during neuropathic pain
Paper: Fractalkine/CX3CR1 signaling during neuropathic pain. Anna K. Clark, et al. Front Cell Neurosci. 2014;8:121. PMC4019858, Figure 1
Possible Homo sapiens genes, matched automatically to the figure's text: P2RX7, PIMREG, CR1, ZNF655

Caption: Schematic illustrating the pro-nociceptive mechanism of CatS/FKN signaling in the spinal dorsal horn during neuropathic pain. (A–B) In the dorsal horn area innervated by damaged fibers (Panel A) microglia transform from a surveillance state into a reactive state following exposure to injury induced factors released by primary afferent terminals, including Adenosine tri-phosphate (ATP; Panel B). (C) High concentrations of extracellular ATP leads to P2X7 receptor activation on microglia (1), which ultimately leads to the release of CatS. A decrease in intracellular potassium concentration following efflux through the P2X7 receptor activates phospholipase C (PLC), resulting in an increase in intracellular calcium and phosphorylation of p38 MAPK. P38 phosphorylation then allows phospholipase A2 (PLA2) mediated translocation of CatS containing lysosomes to the cell membrane, whereby exocytosis releases CatS into the extracellular space (2). Extracellular CatS is then able to cleave membrane bound FKN from dorsal horn neurons, liberating soluble FKN (sFKN) (3). (D) sFKN feeds back onto the microglial cells via the CX3CR1 receptor (4) to further activate the p38 MAPK pathway and release inflammatory mediators, (5) that activate neurons and result in chronic pain. Abbreviations: DRG, dorsal root ganglia, cPLA2, cytosolic PLA2.
